MNXR194041: reaction in the MetaNetX namespace

Reaction: acetyl-CoA (MNXM1104266) + 6 malonyl-CoA (MNXM1106093) + 5 H(+) (MNXM1) = 6 CO2 (MNXM13) + 7 CoA (MNXM727276) + 3,6,7,9-tetrahydroxy-3-methyl-2,3-dihydro-1H-naphtho[2,1-b]pyran-1-one (MNXM746858) + H2O (WATER)
Mass and charge balanced.
Compounds:
- acetyl-CoA (MNXM1104266; chebi:57288), C23H34N7O17P3S, charge -4, SMILES CC(=O)SCCNC(=O)CCNC(=O)[C@H](O)C(C)(C)COP(=O)([O-])OP(=O)([O-])OC[C@H]1O[C@@H](N2C=NC3=C2N=CN=C3N)[C@H](O)[C@@H]1OP(=O)([O-])[O-]
- malonyl-CoA (MNXM1106093; chebi:57384), C24H33N7O19P3S, charge -5, SMILES CC(C)(COP(=O)([O-])OP(=O)([O-])OC[C@H]1O[C@@H](N2C=NC3=C2N=CN=C3N)[C@H](O)[C@@H]1OP(=O)([O-])[O-])[C@@H](O)C(=O)NCCC(=O)NCCSC(=O)CC(=O)[O-]
- H(+) (MNXM1; mnx:PROTON), H, charge 1, SMILES [H+]
- CO2 (MNXM13; chebi:16526), CO2, charge 0, SMILES O=C=O
- CoA (MNXM727276; chebi:57287), C21H32N7O16P3S, charge -4, SMILES CC(C)(COP(=O)([O-])OP(=O)([O-])OC[C@H]1O[C@@H](N2C=NC3=C2N=CN=C3N)[C@H](O)[C@@H]1OP(=O)([O-])[O-])[C@@H](O)C(=O)NCCC(=O)NCCS
- 3,6,7,9-tetrahydroxy-3-methyl-2,3-dihydro-1H-naphtho[2,1-b]pyran-1-one (MNXM746858; chebi:142802), C14H11O6, charge -1, SMILES CC1(O)CC(=O)C2=C(C=C([O-])C3=C2C=C(O)C=C3O)O1
- H2O (WATER; mnx:WATER), H2O, charge 0, SMILES [H]O[H]

The same reaction in each source database:
- Rhea 12060: 6 malonyl-CoA + acetyl-CoA + 5 H(+) = 3,6,7,9-tetrahydroxy-3-methyl-2,3-dihydro-1H-naphtho[2,1-b]pyran-1-one + 6 CO2 + 7 CoA + H2O
